PAQR5 (Homo sapiens): relations recorded in Comparative Toxicogenomics Database
This database curates links between chemicals and genes. Its gene-to-gene pairs are inferred by rule, often only because both genes are linked to the same chemical, so the cited papers may not show a direct effect.

PAQR5 has its expression controlled by NOG [PMID 27188386].
PAQR5 is affected by 2-palmitoylglycerol [PMID 37199045]; 8-Br-cAMP [PMID 20147733]; BKM120 [PMID 36139627]; Lactic Acid [PMID 30851411]; N(alpha)-methyl-L-tryptophan [PMID 31054353]; Resveratrol [PMID 19167446]; S-(1,2-dichlorovinyl)-L-cysteine [PMID 35811015]; aflatoxin B1 [PMID 22100608]; atrazine [PMID 22378314]; azathioprine [PMID 22623647]; benzo[a]pyrene [PMID 20106945, 21632981, 27901495, 32234424]; benzo[a]pyrene diol epoxide I [PMID 19150397, 20018196]; bisphenol A [PMID 31601247]; calcitriol [PMID 16002434, 26485663]; copper(II) sulfate [PMID 19549813]; coumestrol [PMID 19167446]; cyclosporin A [PMID 20106945, 21632981, 25562108]; dorsomorphin [PMID 27188386]; doxorubicin [PMID 29803840]; entinostat [PMID 26272509, 27188386]; fulvestrant [PMID 31601247]; lipopolysaccharide [PMID 35811015]; nickel sulfate [PMID 22714537]; paracetamol [PMID 29067470]; phenobarbital [PMID 19159669].
PAQR5 is affected by propanal [PMID 26079696]; quercetin [PMID 21632981]; sodium arsenite [PMID 28589171]; sotorasib [PMID 36139627]; temozolomide [PMID 31758290]; trametinib [PMID 36139627]; trichostatin A [PMID 24935251]; triclosan [PMID 30510588]; urethane [PMID 28818685]; valproic acid [PMID 19101580, 23179753, 24383497, 24935251, 25979313, 26272509 and 3 more]; zoledronic acid [PMID 24714768].